Ligand: xanthine amine congener
Type: synthetic organic

Targets:
1. A1 receptor [ADORA1] (antagonist; pKi 7.6; human; PMID 7798201)
2. A1 receptor [ADORA1] (antagonist; pKd 7.5; human; PMID 19317449)
3. A2A receptor [ADORA2A] (antagonist; pKi 8.4-9.0; human; PMID 9459566, 9179373)
4. A2B receptor [ADORA2B] (antagonist, family selective; pA2 7.9; human; PMID 8937736)
5. A2B receptor [ADORA2B] (antagonist; pKi 6.9-8.8; human; PMID 9459566, 10496952, 11266650, 11093773, 15194002, 10624567)
6. A3 receptor [Adora3] (antagonist; pKi 7.7; rat; PMID 7929142)
7. A3 receptor [ADORA3] (antagonist; pKi 7.0-7.4; human; PMID 8234299, 9459566, 10779381)